# CHEMERIN
Organism: Homo sapiens
Source: CellChatDB, pathway

Members (3):
CMKLR1, CMKLR2, RARRES2